Vacuolar-type H(+)-ATPase (UniProt Q53X12, HMDBP09535)

Organism: Homo sapiens
Type: enzyme
General function: Involved in hydrogen ion transmembrane transporter activity
Domains: V_ATPase_I (PF01496)

Associated metabolites
Adenosine triphosphate; ADP; Phosphate; Water

Gene Ontology
Component: macromolecular complex; protein complex; proton-transporting two-sector atpase complex, proton-transporting domain
Function: monovalent inorganic cation transmembrane transporter activity; transmembrane transporter activity; substrate-specific transmembrane transporter activity; ion transmembrane transporter activity; cation transmembrane transporter activity; inorganic cation transmembrane transporter activity; hydrogen ion transmembrane transporter activity; transporter activity
Process: nucleobase, nucleoside and nucleotide metabolic process; metabolic process; nitrogen compound metabolic process; atp synthesis coupled proton transport; cellular nitrogen compound metabolic process; nucleobase, nucleoside, nucleotide and nucleic acid metabolic process; nucleoside phosphate metabolic process; nucleotide metabolic process; atp biosynthetic process; purine nucleotide metabolic process; purine nucleotide biosynthetic process; purine nucleoside triphosphate biosynthetic process; purine ribonucleoside triphosphate biosynthetic process